ZNF300: pathway-derived functional interactions
Reactome functional interaction network. Organism: Homo sapiens.

- ZNF300 is acted on by [expression control] EP300, YY1, ZNF274.